# DCLRE1C+PRKDC+XRCC5+XRCC6
Organism: Homo sapiens
Identifier: complex of P12956_P13010_P78527_Q96SD1

Regulation collected from pathway and interaction resources:
- Signalling regulators without a cited paper, each activates DCLRE1C+PRKDC+XRCC5+XRCC6: PRKDC [KEGG-MEDICUS]

Intercellular roles and location: intracellular